fructan degradation locus of Prevotella intermedia (PUL0587)

Experimentally studied polysaccharide utilization locus (dbCAN-PUL).
Substrate: fructan
Direction: degradation
Organism: Prevotella intermedia
Genome: CP019300.1, 699372-703335
Loci: fruABK
Evidence: RT-PCR, enzyme activity assay
PMID: 23266804
CAZyme families: GH32
Paper: Identification and functional analysis of the gene cluster for fructan utilization in Prevotella intermedia. 23266804, Gene. 2013 Feb 25;515(2):291-7. doi: 10.1016/j.gene.2012.12.023. Epub 2012 Dec 22.

Fructanase enzymes hydrolyze the beta-2,6 and beta-2,1 linkages of levan and inulin fructans, respectively. We analyzed the influence of fructan on the growth of Prevotella intermedia. The growth of P. intermedia was enhanced by addition of inulin, implying that P. intermedia could also use inulin. Based on this finding, we identified and analyzed the genes encoding a putative fructanase (FruA), sugar transporter (FruB), and fructokinase (FruK) in the genome of strain ATCC25611. Transcript analysis by RT-PCR showed that the fruABK genes were co-transcribed as a single mRNA and semi-quantitative analysis confirmed that the fruA gene was induced in response to fructose and inulin. Recombinant FruA and FruK were purified and characterized biochemically. FruA strongly hydrolyzed inulin, with slight degradation of levan via an exo-type mechanism, revealing that FruA is an exo-beta-d-fructanase. FruK converted fructose to fructose-6-phosphate in the presence of ATP, confirming that FruK is an ATP-dependent fructokinase. These results suggest that P. intermedia can utilize fructan as a carbon source for growth, and that the fructanase, sugar transporter, and fructokinase proteins we identified are involved in this fructan utilization.

Genes in order:

BWX39_02890, 1-882 (-): signal transduction protein, PfkB
BWX39_02895, 894-2048 (-): transporter, TC 2.A.1.7.17
BWX39_02900, 2066-3964 (-): CAZyme, GH32